Caption: The complex network of established and proposed metabolic pathways from which VOCs stem and their alterations in chronic liver diseases. Compounds found elevated in the breath of patients with cirrhosis are indicated in blue, those downregulated in green. Red arrows indicate changes in the metabolic pathways. From the bottom left: insulin resistance increases fatty acid (FA) shuttling from the adipose tissue to the liver. The resulting excess of acetyl-CoA is metabolised in the mevalonate pathway (MVA) to ketones and isoprene, the latter also generates from gut microbiota. Dietary limonene is converted to Perillyl alcohol (PA) and trans-Carveol (TC) mainly by CYP2C9 and CYP2C19. PA and TC are more soluble in the aqueous environment and can be excreted in urine. In the cirrhotic liver, reduced activity of CYP enzymes leads to the accumulation of limonene in the adipose tissue and increases its permanence in the body, resulting in elevated levels in the breath. Incomplete metabolism of sulphur-containing amino acids in the transamination pathway, coupled with Cytochrome C oxidase deficiency in the cirrhotic liver, lead to elevated levels of Dimethyl-sulphide (DMS) in the breath of patients with cirrhosis. Dietary 2-butanol, a flavouring agent, and a compound contained in fruit is converted to 2-butanone by αα-ADH. A similar pathway may also involve 2-pentanol, a similar compound. Both 2-butanone and 2-pentanone have been found elevated in the breath of patients with cirrhosis. Lipid peroxidation, a process triggered by increased inflammation of the cirrhotic liver, has been proposed to generate alkanes, such as octane, pentane and ethane, and medium, long-chain aldehydes. These alkanes have been found elevated, while detected aldehydes are reduced. Both classes of compounds can be converted to corresponding alcohols by CYPs or aldo-keto reductases (AKR), respectively. Medium-chain primary alcohols can be further metabolised by alcohol dehydrogenases (ADH) back to aldehydes, which can be converted to corresponding fatty acids and feed beta-oxidation. Secondary alcohols such as 2-butanol and 2-butanone may also be generated and contribute to increasing the corresponding ketones. Ethanol (ETOH), which originates from the diet, sugar fermentation from gut microbiota, and oxidation of ethane, increases in the breath of patients with cirrhosis because of shunting and downregulation of the main metabolising pathway. However, acetaldehyde, the main bio-product of ETOH metabolism, has also been elevated due to downregulation of the downstream enzyme aldehyde dehydrogenase (ALDH). Dimethyl selenide (DMSe) is one of the excretion products of selenide metabolism. Selenide blood levels were reduced in patients with cirrhosis, to an extent related to disease severity. Therefore, reduced DMSe in breath may result from a lack of substrate and impaired selenide metabolic pathway. Benzene is a pollutant generated mainly by petrol products and readily adsorbed by the body by inhalation. Benzene is oxidised to phenol by the CYP system. Reduced CYP activity in cirrhosis may explain reduced breath levels of phenol. Exposure to styrene takes place mainly by adsorption of vapours through the lungs. Its reduced oxidation by the CYP system explains its increase in the breath of patients with cirrhosis. Trimethylamine (TMA) is derived from the diet by microbial degradation of precursors such as choline. TMA is readily absorbed and metabolised by flavin-containing monooxygenases (FMO) in trimethylamine N-oxide (TMAO) for urine excretion. Reduced FMO activity in cirrhosis may lead to increased TMA in the breath. Indole is a catabolic product of tryptophane (TRP) metabolism by tryptophanase (TNA) activity of gut microbiota, which alterations in cirrhosis may lead to reduced indole exhalation in the breath.
Paper: Liver Impairment—The Potential Application of Volatile Organic Compounds in Hepatology. Georgios Stavropoulos, et al. Metabolites. 2021 Sep;11(9):618. PMC8471934, F2
Pathway figure: Liver Impairment—The Potential Application of Volatile Organic Compounds in Hepatology
